An enzyme

## Reaction
  ATP + a 2'-deoxyribonucleoside 5'-phosphate = ADP + a 2'-deoxyribonucleoside 5'-diphosphate

## Reactions in KEGG
  ATP + Deoxynucleoside 5'-phosphate <=> ADP + 2'-Deoxyribonucleoside diphosphate (R04267)

## Substrates
  ATP; 2'-deoxyribonucleoside 5'-phosphate

## Products
  ADP; 2'-deoxyribonucleoside 5'-diphosphate

The enzyme described above: (deoxy)nucleoside-phosphate kinase
EC 2.7.4.13
Class: Transferases > Transferring phosphorus-containing groups > Phosphotransferases with a phosphate group as acceptor
Systematic name: ATP:2'-deoxyribonucleoside-5'-phosphate phosphotransferase
Also called: deoxynucleoside monophosphate kinase; deoxyribonucleoside monophosphokinase; deoxynucleoside-5'-monophosphate kinase; ATP:deoxynucleoside-phosphate phosphotransferase

## Comment
  dATP can substitute for ATP.

## Orthologs
  Demerecviridae deoxynucleoside-5'-monophosphate kinase (dnk, K21500)

## History
  EC 2.7.4.13 created 1972

## References
  BESSMAN MJ et al. THE ENZYMOLOGY OF VIRUS-INFECTED BACTERIA. VI. PURIFICATION AND PROPERTIES OF THE DEOXYNUCLEOTIDE KINASE INDUCED BY BACTERIOPHAGE T5. J Biol Chem 240:439-45 (1965) PMID:14253449
